Organism: Escherichia coli K-12 MG1655
Source: RegulonDB 14.5
Regulator type: transcription factor
Targets: 2 genes (2 activated, 0 repressed, 0 both)
Site symmetry: inverted-repeat
Sequences: binding site in capitals, flanks in lower case

Regulated transcription units and genes:
- tynA (promoter tynAp, sigma70): tynA, copper-containing amine oxidase
    activator, site actgtatgaaAAGCTGGCACACCTGCCAAACaacctggcag at -64.0 from the transcription start; confirmed evidence (a person inferred or reviewed a computer inference of sequence function based on similarity to a consensus sequence.; binding of purified proteins; site mutation; gene expression analysis). PMID 24013633
    activator, site cctgccaaacAACCTGGCAGGTGCAGGCAATcccctttgca at -43.0 from the transcription start; confirmed evidence (a person inferred or reviewed a computer inference of sequence function based on similarity to a consensus sequence.; binding of purified proteins; site mutation; gene expression analysis). PMID 24013633
- feaB (promoter feaBp1, sigma70): feaB, phenylacetaldehyde dehydrogenase
    activator, site gctgacaaagCGAATGTCACAGCGAAAAAAGtgacttttct at -43.0 from the transcription start; confirmed evidence (a person inferred or reviewed a computer inference of sequence function based on similarity to a consensus sequence.; binding of purified proteins; site mutation; gene expression analysis). PMID 24013633
    activator, site cgatttgcggAGCTTGTCACAGCTGACAAAGcgaatgtcac at -64.0 from the transcription start; confirmed evidence (a person inferred or reviewed a computer inference of sequence function based on similarity to a consensus sequence.; binding of purified proteins; site mutation; gene expression analysis). PMID 24013633, 9043126

Regulon: FeaR regulon
"Phenylethylamine regulator," FeaR, is considered an activator of phenylacetate synthesis from 2-phenylethylamine (PEA). This regulator is regulated by catabolic repression, and highly expressed in the presence of succinate . FeaR controls expression of a pathway for the degradation of potentially toxic aromatic compounds . It is induced by tyramine, and in the absence of glucose, it activates the expression of amine oxidase and phenylacetaldehyde dehydrogenase, proteins involved in 2-phenylethylamine catabolism . Although it has not been possible to test the ligand binding to FeaR, these data and those of others suggest that it is a substrate or intermediate of the TynA/FeaB pathway, as it is more likely that an aldehyde (tyramine) is the direct inducer for the PEA catabolic pathway and a likely coeffector of FeaR . FeaR belongs to the AraC/XylS family of transcriptional regulators .
Encoded by: feaR
Also called: MaoX; YdbM; MaoB; FeaR
Active forms: FeaR
